# CBS
Type: protein
Organism: Homo sapiens
Identifier: P35520
Protein name: Cystathionine beta-synthase

Curated causal relations that act on it:
1. NFYA (Nuclear transcription factor Y subunit alpha) increases the expression of CBS by transcriptional regulation (indirect).
  Evidence (PMID 12427542; Homo sapiens): Our results further confirm the important transactivating role for NF-Y for the CBS-1b promoter, via its synergism with Sp1. While differential phosphorylation of Sp1 likely contributes to binding to multiple GC-/GT-boxes in the CBS-1b and promoter activation [16], NF-Y is clearly necessary for a maximal activation response.
2. SP1 (Transcription factor Sp1) increases the expression of CBS by transcriptional regulation (indirect).
  Evidence (PMID 12427542; Homo sapiens): We previously described essential transactivating roles for specificity protein 1 (Sp1), Sp3, nuclear factor Y (NF-Y), and USF-1 in the regulation of the CBS-1b promoter.
3. SP3 (Transcription factor Sp3) increases the expression of CBS by transcriptional regulation (indirect).
  Evidence (PMID 12427542; Homo sapiens): We previously described essential transactivating roles for specificity protein 1 (Sp1), Sp3, nuclear factor Y (NF-Y), and USF-1 in the regulation of the CBS-1b promoter.
4. USF1 (Upstream stimulatory factor 1) increases the expression of CBS by transcriptional regulation (indirect).
  Evidence (PMID 12427542; Homo sapiens): We previously described essential transactivating roles for specificity protein 1 (Sp1), Sp3, nuclear factor Y (NF-Y), and USF-1 in the regulation of the CBS-1b promoter.